Relations of Homo sapiens SOD2 in HumanCyc, through Pathway Commons
The pairs below are inferred automatically from reactions and complexes. Any citations are for those, not for the pair itself.

SOD2 catalyses a step that follows the step catalysed by XDH [PMID 10334867, 15964507, 16619034, 17895890, 18930813, 19265433 and 3 more].
SOD2 catalyses a step that precedes the step catalysed by EPX [PMID 10334867]; LPO [PMID 10334867]; PRDX1 [PMID 10334867]; PRDX2 [PMID 10334867]; PXDN [PMID 10334867]; PXDNL [PMID 10334867]; TPO [PMID 10334867].